Pathway figure: Clostridium cellulovorans Proteomic Responses to Butanol Stress
Paper: Clostridium cellulovorans Proteomic Responses to Butanol Stress. Paolo Costa, et al. Front Microbiol. 2021;12:674639. PMC8336468, F7
Automatic matches of the figure's words to Homo sapiens gene names (unchecked): AIR, TH, TST

Caption: Schematic representation of purine (A) and pyrimidine (B) metabolic pathways of C. cellulovorans. C. cellulovorans genes encoding each pathway enzyme is indicated. Red and green colors were used for gene loci whose protein product was over- or under-expressed in butanol-challenged cells, respectively. Geni loci whose protein product was identified in this study but was in similar amounts in butanol-supplemented and control cultures were indicated in black, while blue indicates geni loci whose protein product was not identified in the present investigation. Add, adenosine deaminase; Adk, adenylate kinase; AICAR, 1-(5′-Phosphoribosyl)-5-amino-4-imidazolecarboxamide; AIR, Aminoimidazole ribotide; CAIR, 1-(5-Phospho-D-ribosyl)-5-amino-4-imidazolecarboxylate; CarA, carbamoyl-phosphate synthase, small subunit; CarB, carbamoyl-phosphate synthase, large subunit; Cdd, cytidine deaminase; Cmk, cytidylate kinase; FAICAR, 1-(5′-Phosphoribosyl)-5-formamido-4-imidazolecarboxamide; FGAM, 2-(Formamido)-N1-(5′-phosphoribosyl)acetamidine; FGAR, 5′-Phosphoribosyl-N-formylglycinamide; GAR, 5′-Phosphoribosylglycinamide; GuaA, GMP synthase; GuaB, inosine-5′-monophosphate dehydrogenase; IMP, inosine monophosphate; Ndk, nucleoside-diphosphate kinase; NdrD, anaerobic ribonucleoside-triphosphate reductase; NrdJ, ribonucleoside-diphosphate reductase; Pi, inorganic phosphate; Pdp, pyrimidine-nucleoside phosphorylase; PK, pyruvate kinase; PRPP, 5-phosphoribosyl 1-pyrophosphate; PRPS, ribose-phosphate pyrophosphokinase; PurB, adenylosuccinate lyase; PurC, phosphoribosylaminoimidazole-succinocarboxamide synthase; PurD, phosphoribosylamine/glycine ligase; PurE, phosphoribosylaminoimidazole carboxylase; PurF, amidophosphoribosyltransferase; PurH, phosphoribosylaminoimidazolecarboxamide formyltransferase/IMP cyclohydrolase; PurK, 5-(carboxyamino)imidazole ribonucleotide synthase; PurL, phosphoribosylformylglycinamidine synthase; PurM, phosphoribosylformylglycinamidine cyclo-ligase; PurN, phosphoribosylamine–glycine ligase; PyrB, aspartate carbamoyltransferase; PyrC, dihydroorotase; PyrD, dihydroorotate dehydrogenase; PyrE, orotate phosphoribosyltransferase; PyrF, orotidine 5′-phosphate decarboxylase; PyrG, CTP synthase; PyrH, uridylate kinase; PyrR, uracil phosphoribosyltransferase; SAICAR, 1-(5′-Phosphoribosyl)-5-amino-4- (N-succinocarboxamide)-imidazole; SurE, 5′-nucleotidase; Trdx, thioredoxin; Udp, uridine phosphorylase; XMP, xanthosine 5′-phosphate.
